Drug: Oxeladin citrate (JAN)
KEGG drug D01576

## Properties
Formula: C20H33NO3. C6H8O7
Exact mass: 527.2730
Mol weight: 527.60

## Efficacy
Antitussive

## Classification
Anatomical Therapeutic Chemical (ATC) classification > R RESPIRATORY SYSTEM > R05 COUGH AND COLD PREPARATIONS > R05D COUGH SUPPRESSANTS, EXCL. COMBINATIONS WITH EXPECTORANTS > R05DB Other cough suppressants > R05DB09 Oxeladin

## Comment
ATC code: R05DB09
Chemical structure group: DG01086

## Cross-references
CAS: 52432-72-1
PubChem: 7848639
ChEBI: 31945
LigandBox: D01576
J-GLOBAL: J299.477A
